B3GALT6 (Homo sapiens): relations recorded in Comparative Toxicogenomics Database

B3GALT6 is affected by N(alpha)-methyl-L-tryptophan [PMID 31054353]; Vincristine [PMID 23649840]; acrylamide [PMID 32763439]; all-trans-retinoic acid [PMID 33167477]; antimycin A [PMID 33512557]; aristolochic acid A [PMID 33212167]; atrazine [PMID 22378314]; azoxystrobin [PMID 33512557]; benzo[a]pyrene [PMID 27901495]; benzo[a]pyrene diol epoxide I [PMID 26238291]; bisphenol A [PMID 25181051, 33670352]; butanal [PMID 26079696]; carbamazepine [PMID 25979313]; curcumin [PMID 17198877]; cyclosporin A [PMID 20106945, 27989131]; deguelin [PMID 33512557]; disodium selenite [PMID 18175754]; doxorubicin [PMID 29803840]; fenpyroximate [PMID 33512557]; gallic acid [PMID 34408198]; hydrogen peroxide [PMID 21179406]; iron dichloride [PMID 35984750]; ivermectin [PMID 32959892]; menadione [PMID 20044591]; nickel atom [PMID 25583101].
B3GALT6 is affected by picoxystrobin [PMID 33512557]; pyrimidifen [PMID 33512557]; rotenone [PMID 33512557]; sunitinib [PMID 31533062]; tebufenpyrad [PMID 33512557]; valproic acid [PMID 25979313, 29154799].